cumene hydroperoxide
Schistosoma japonicum, Comparative Toxicogenomics Database, MeSH C007164

Interactions in context:
- PRDX1 protein results in decreased susceptibility to cumene hydroperoxide (PMID 19041905)
